One subsystem of iRC1080, a genome-scale metabolic model of Chlamydomonas reinhardtii: 4 reactions and 1 gene.

reaction | equation | compartment | EC | gene rule | PMID
Histidase r | L-Histidine → Ammonium + Urocanate | cytosol | 4.3.1.3 | CRv4_Au5_s2_g9642_t1 | -
Urocanase | H2O + Urocanate → 4-Imidazolone-5-propanoate + H+ | cytosol | 4.2.1.49 | - | -
4-oxoglutaramate generation (non-enzymatic) | 4-Imidazolone-5-propanoate + 3 H2O + H+ + 2 Nicotinamide adenine dinucleotide → 4-oxoglutaramate + Formate + 2 Nicotinamide adenine dinucleotide - reduced + Ammonium | cytosol | - | - | -
Hydrolysis (non-enzymatic) | 4-oxoglutaramate + H2O → 2-Oxoglutarate + Ammonium | cytosol | - | - | -

Subsystem: Nitrogen metabolism;Histidine metabolism